RHEA:14133: tabersonine 16-hydroxylase

Enzyme classification: EC 1.14.14.103, tabersonine 16-hydroxylase
Equation: (-)-tabersonine + reduced [NADPH--hemoprotein reductase] + O2 = 16-hydroxytabersonine + oxidized [NADPH--hemoprotein reductase] + H2O + H(+)
Left side:
- (-)-tabersonine [tabersoninium(1+)]: CHEBI:57893; formula C21H25N2O2, charge 1; SMILES CC[C@]12C=CC[NH+]3CC[C@]4(C(=C(C(=O)OC)C1)Nc1ccccc14)[C@@H]32
- reduced [NADPH--hemoprotein reductase]: GENERIC:11964; reactive part FMNH2 (CHEBI:57618)
- O2 [dioxygen]: CHEBI:15379; formula O2, charge 0; SMILES O=O
Right side:
- 16-hydroxytabersonine [16-hydroxytabersoninium]: CHEBI:58239; formula C21H25N2O3, charge 1; SMILES CC[C@]12C=CC[NH+]3CC[C@]4(C(=C(C(=O)OC)C1)Nc1cc(O)ccc14)[C@@H]32
- oxidized [NADPH--hemoprotein reductase]: GENERIC:11965; reactive part FMN (CHEBI:58210)
- H2O [water]: CHEBI:15377; formula H2O, charge 0; SMILES O
- H(+) [hydron]: CHEBI:15378; formula H, charge 1; SMILES [H+]
Reaction SMILES (left to right): [H][C@]12[NH+]3CC=C[C@@]1(CC)C/C(C(=O)OC)=C1/NC4=CC=CC=C4[C@@]12CC3.CC1=C(C)C=C2C(=C1)NC1=C(NC(=O)NC1=O)N2C[C@H](O)[C@H](O)[C@H](O)COP(=O)([O-])[O-].O=O>>[H][C@]12[NH+]3CC=C[C@@]1(CC)CC(C(=O)OC)=C1NC4=C(C=CC(O)=C4)[C@@]12CC3.CC1=C(C)C=C2C(=C1)/N=C1/C(=O)[N-]C(=O)N=C1N2C[C@H](O)[C@H](O)[C@H](O)COP(=O)([O-])[O-].[H]O[H].[H+]
Status: approved, chemically balanced.
Gene Ontology function: GO:0050594 tabersonine 16-hydroxylase activity
Cross-references: MetaCyc 1.14.13.73-RXN; KEGG R05855

Enzymes curated in Swiss-Prot (2 proteins, 1 organisms):
- Catharanthus roseus (Madagascar periwinkle) (Vinca rosea): CYP71D12, Tabersonine 16-hydroxylase 1 (P98183; experimental; PMID:12228585, PMID:24108213); CYP71D351, Tabersonine 16-hydroxylase 2 (U5HKE8; experimental; PMID:24108213)

Literature: PMID:12228585, PMID:24108213
